Heme-binding YedZ (YedZ) Superfamily (Transporter Classification Database)
============================================================

YedZ is a heme-binding protein domain found in many proteins in various families in TCDB. Members of the YedZ family (TC# 9.B.7) often contain only a YedZ domain, but an MFS putative iron transporter (TC# 2.A.1.43.2), a bacterial ferric reductase (TC# 5.A.1.6.4), a human ferric reductase (TC# 5.B.6.1.1), a sulfoxide reductase (TC# 5.B.7.1.1, and a putative sulfite oxidase (TC# 5.B.7.2.1) all contain YedZ domains, usually as a C-terminal domain. 6 TMS YedZ domains arose by triplication of a 2 TMS precursor peptide (T.von Rozycki et al., 2004,The YedZ Family, JMMB, 8, 129-140).
5.B.7 - The YedZ (YedZ) Family